# ligand
Organism: Homo sapiens
Source: CellCall, functional category of intercellular communication

Members (271):
- ADCYAP1, ADIPOQ, AGT, AMH, ANGPT1, ANGPT2, ANGPT4, AREG, AVP, BDNF, BMP2, BMP4, BMP5, BMP6, BMP7, BMP8A, BMP8B, BTC, CCL1, CCL11, CCL13, CCL14, CCL15, CCL16, CCL17, CCL18, CCL19, CCL2, CCL20, CCL21, CCL22, CCL23, CCL24, CCL25, CCL26, CCL27, CCL28, CCL3, CCL3L1, CCL4, CCL4L1, CCL5, CCL7, CCL8, CD40LG, CD48, CGA, CLDN1, CLDN14, CLDN16
- CLDN18, CLDN19, CLDN2, CLDN3, CLDN5, CRH, CSF1, CSF2, CSF3, CSH1, CSH2, CTF1, CX3CL1, CXCL1, CXCL10, CXCL11, CXCL12, CXCL13, CXCL14, CXCL2, CXCL3, CXCL5, CXCL6, CXCL8, CXCL9, DCN, DKK1, DKK2, DKK4, DLL1, DLL3, DLL4, EDA, EDN1, EDN2, EDN3, EFNA1, EFNA2, EFNA3, EFNA4, EFNA5, EFNB1, EFNB2, EFNB3, EGF, EPO, EREG, FASLG, FGF1, FGF10
- FGF16, FGF17, FGF18, FGF19, FGF2, FGF20, FGF21, FGF22, FGF23, FGF3, FGF4, FGF5, FGF6, FGF7, FGF8, FGF9, FLT3LG, FSHB, GAS6, GCG, GDF5, GDF6, GDF7, GH1, GH2, GHRH, GHRL, GIP, GNRH1, GNRH2, HBEGF, HGF, IFNA10, IFNA13, IFNA14, IFNA16, IFNA17, IFNA2, IFNA21, IFNA4, IFNA5, IFNA6, IFNA7, IFNA8, IFNB1, IFNE, IFNG, IFNK, IFNL1, IFNL2
- IFNL3, IFNW1, IGF1, IGF2, IL10, IL11, IL12A, IL12B, IL13, IL15, IL19, IL1A, IL1B, IL2, IL20, IL21, IL22, IL23A, IL24, IL3, IL4, IL5, IL6, IL7, IL9, INHBA, INHBB, INHBC, INHBE, INS, JAG1, JAG2, JAM2, JAM3, KITLG, KNG1, LEP, LFNG, LIF, LTA, LY96, NECTIN2, NECTIN3, NECTIN4, NGF, NODAL, NPPA, NPPB, NPPC, NPY
- NRG1, NRG2, NRG3, NRG4, NTF3, NTF4, OCLN, OSM, OXT, PDGFA, PDGFB, PDGFC, PDGFD, PF4, PF4V1, PGF, POMC, PPBP, PRL, PTH, PTHLH, RLN1, RLN2, RLN3, RSPO1, RSPO2, RSPO3, RSPO4, SERPINF1, SFRP2, SHH, SOST, SST, TGFA, TGFB1, TGFB2, TGFB3, THPO, TNF, TNFSF10, TNFSF11, TNFSF13B, TNFSF14, TSHB, TSLP, VEGFA, VEGFB, VEGFC, VEGFD, VIP
- WNT1, WNT10A, WNT10B, WNT11, WNT16, WNT2, WNT2B, WNT3, WNT3A, WNT4, WNT5A, WNT5B, WNT6, WNT7A, WNT7B, WNT8A, WNT8B, WNT9A, WNT9B, XCL1, XCL2